glyphosate degradation II (MetaCyc pathway)

1 reaction in ModelSEED biochemistry, ordered through shared intermediates.

1. H2O + O2 + Glyphosate => H2O2 + Glyoxalate + AMPA
  unnamed reaction, rxn42586; EC 1.4.3.19

Classes: glyphosate degradation; Phosphorus Compound Metabolism; Inorganic Nutrient Metabolism; Degradation/Utilization/Assimilation